Transcription factor: WDR5 (WD repeat domain 5)
Species: Homo sapiens
Database: TRRUST v2
Content: regulatory links found by sentence-based text mining and checked by hand

Targets, direction not stated (1):
- MYC (MYC proto-oncogene, bHLH transcription factor): PMID 24782528
